Canonical and non-canonical NFKB signalling pathways
Inhibitory feedback control of NF-κB signalling in health and disease. Jack A. Prescott, et al. Biochem J. 2021 Jul 16;478(13):2619-2664. PMC8286839, F6

(A) The canonical pathway. The mechanism of activation of canonical NF-κB signalling pathway is best characterised for inflammatory cytokines, such as IL-1 or, as described here, TNFα. TNFα binding to the extracellular domain of the receptor leads to translocation of TNFR1 to lipid rafts and recruitment of TRADD to the cytoplasmic death domains of TNFR1. TRADD, in turn, recruits RIPK1 kinase (RIPK1), and subsequently the TRAF2 or TRAF5 adaptor proteins and cIAP1 or cIAP2 to assemble TNFR1 complex I. cIAP1 and cIAP2 generate K63-linked polyubiquitin chains on RIPK1 and other components of the complex. This is necessary to recruit LUBAC, which stabilises complex I by catalysing the attachment of linear M1-linked polyubiquitin chains, typically to RIPK1. K63-polyubiquitylated RIPK1 also recruits the TAK1:TAB complex. LUBAC-mediated M1-linked linear polyubiquitylation of RIPK1 then promotes the recruitment of NEMO the critical regulatory scaffold of the IKK complex. Binding of NEMO to ubiquitin chains is thought to induce a conformational change that contributes to the activation of associated IKK kinases. Membrane proximal recruitment of IKK kinases also contributes to IKK activation through proximity to TAK1, which is thought to prime the activation of IKK via phosphorylation of S176/S177 of IKKα/IKKβ, and through oligomerisation of IKK complexes, which is thought to facilitate trans-autophosphorylation of the T loop, leading to full activation. The active IKK complex subsequently phosphorylates IκB proteins at S32 and S36 (in IκBα) and this phosphodegron recruits β-TrCP, which is part of the E3 ubiquitin ligase SCFβ-TrCP (S phase kinase-associated protein 1 (SKP1)-cullin 1-F-box protein containing β-transducin repeat-containing protein). SCFβ-TrCP promotes the K48-linked ubiquitylation and proteasomal degradation of IκBα. This enables NF-κB complexes, such as p65-p50, to accumulate in the nucleus, where they activate NF-κB target genes involved in survival, proliferation, inflammation and immune regulation. (B) The non-canonical pathway. In the basal state (shown in the box), a TRAF2/3-cIAP1/2 complex catalyses the constitutive degradation of the protein kinase NIK. TRAF3 recruits NIK to the complex via dimerisation with TRAF2. cIAP1/2, recruited to the complex by interaction with TRAF2, catalyses the K48-linked polyubiquitylation of NIK, priming it for proteasomal degradation. This blocks the accumulation of NIK and hence prevents activation of non-canonical NF-κB signalling. Activation of the non-canonical pathway is driven by binding of ligand (e.g. CD40L, BAFF) to a subset of the TNF receptor superfamily members such as CD40 and BAFF-R. Ligand engagement induces the recruitment of TRAF2, TRAF3 and cIAP1/2 to the receptor. Here the K48-specific E3 ligase activity of cIAP1/2 switches from NIK to TRAF3, resulting in TRAF3 degradation. In some cases, TRAF2 is also targeted for degradation. In the absence of TRAF3, de novo synthesised NIK protein is stabilised, accumulates and phosphorylates IKKα at S176 to activate its kinase activity. NIK also recruits p100 to IKKα leading to IKKα phosphorylating p100. Phosphorylated p100 undergoes K48-linked ubiquitylation by β-TrCP and is targeted for limited proteolysis. A glycine rich region in p100 prevents complete proteasomal degradation. This releases the NF-κB subunit p52 and enables it to productively dimerise with RelB and translocate into the nucleus to regulate target gene expression. Notably, NIK-dependent activation of IKKα is proposed to be independent of NEMO.

Text mining of the figure suggests these Homo sapiens genes: TRADD, TRAF2, TLR4, BCL2L1, CAP1, CAP2, RELB
